UNC93B4 (Homo sapiens): relations recorded in Comparative Toxicogenomics Database

UNC93B4 is affected by temozolomide [PMID 31758290].